Summary of the signaling pathways regulated by LCBs in S
Thematic Review Series: Sphingolipids. New insights into sphingolipid metabolism and function in budding yeast. Robert C. Dickson. J Lipid Res. 2008 May;49(5):909-921. PMC2311445, F3

Summary of the signaling pathways regulated by LCBs in S. cerevisiae. Heat stress is known to produce a transient increase in LCBs, which then activate Pkh1 and Pkh2. In vitro, Pkh2 is more strongly stimulated by LCBs than is Pkh1 (), but the situation in vivo has not been analyzed directly by enzyme activity measurements. Studies in vitro suggest that LCBs can directly produce small increases in the activity of Ypk1, Ypk2, and Sch9 (indicated by dotted lines), whereas the stimulation of Pkc1 has not been examined (). Pkh1/2 phosphorylate Ypk1, Ypk2, Sch9, and Pkc1 in their activation loop (PDK1 site), but the proteins are not enzymatically active. To become active, they also need to be phosphorylated in a hydrophobic region (PDK2 site) and in a turn motif in their C termini. Phosphorylation of these sites in Ypk2 is mediated by TORC2 (), and for Sch9 phosphorylation is mediated by TORC1 (). Ypk1/2 and Pkc1 are shown working in parallel pathways to control cell wall integrity, but data also support an alternative pathway in which Ypk1/2 work upstream of Pkc1 (, ).

Automatic matches of the figure's words to Homo sapiens gene names (unchecked): CRTC2, ACTG2, ACTA1, ACTC1, CRTC1, ACTG1, ACTA2, ACTB
